UMP biosynthesis via salvage pathway in Salmonella agona (strain SL483)

Class: Pyrimidine metabolism

Sub-pathway: UMP from uracil
Step 1 of 1: Uracil phosphoribosyltransferase, gene upp (SeAg_B2645), UniProt B5F173, EC 2.4.2.9
  UMP + diphosphate = 5-phospho-alpha-D-ribose 1-diphosphate + uracil [RHEA:13017]
  Cofactors: Mg(2+)
  Regulation: Allosterically activated by GTP.
  Function: Catalyzes the conversion of uracil and 5-phospho-alpha-D-ribose 1-diphosphate (PRPP) to UMP and diphosphate.
  Evidence for the pathway: by sequence model

Sub-pathway: UMP from uridine
Step 1 of 1: Uridine kinase, gene udk (SeAg_B2249), UniProt B5EXV0, EC 2.7.1.48
  uridine + ATP = UMP + ADP + H(+) [RHEA:16825]
  cytidine + ATP = CMP + ADP + H(+) [RHEA:24674]
  Location: Cytoplasm
  Evidence for the pathway: by sequence model
